EC 6.2.1.67: L-alanine--[L-alanyl-carrier protein] ligase

Class: Ligases (EC 6.-.-.-) > Forming carbon-sulfur bonds (EC 6.2.-.-) > Acid--thiol ligases (EC 6.2.1.-)
Reaction catalysed:
- holo-[peptidyl-carrier protein] + L-alanine + ATP = L-alanyl-[peptidyl-carrier protein] + AMP + diphosphate
Rhea reactions: holo-[peptidyl-carrier protein] + L-alanine + ATP = L-alanyl-[peptidyl-carrier protein] + AMP + diphosphate (RHEA:61800)
Comments:
- The adenylation domain of the enzyme catalyzes the activation of L-alanine to (L-alanyl)adenylate, followed by the transfer of the activated compound to the free thiol of a phosphopantetheine arm of a peptidyl-carrier protein domain.
- The peptidyl-carrier protein domain may be part of the same protein, or of a different protein.
- This activity is often found as part of a larger non-ribosomal peptide synthase.
Cofactors recorded on its proteins: pantetheine 4'-phosphate (3)
Pathways recorded on its proteins:
- Secondary metabolite biosynthesis; bialaphos biosynthesis (2)

Swiss-Prot proteins (3 in 2 organisms):
- Pseudomonas aeruginosa (strain ATCC 15692 / DSM 22644 / CIP 104116 / JCM 14847 / LMG 12228 / 1C / PRS 101 / PAO1): ambB (Q9I1H0)
- Streptomyces viridochromogenes (strain DSM 40736 / JCM 4977 / BCRC 1201 / Tue 494): phsB (D9XF49), phsC (D9XF47)
